L-alanine(in) + glycine(out) = L-alanine(out) + glycine(in)
Rhea reaction RHEA:74019

Left side:
- L-alanine [L-alanine zwitterion] (inside): CHEBI:57972; formula C3H7NO2, charge 0; SMILES C[C@H]([NH3+])C(=O)[O-]
- glycine [glycine zwitterion] (outside): CHEBI:57305; formula C2H5NO2, charge 0; SMILES [NH3+]CC(=O)[O-]
Right side:
- L-alanine [L-alanine zwitterion] (outside): CHEBI:57972; formula C3H7NO2, charge 0; SMILES C[C@H]([NH3+])C(=O)[O-]
- glycine [glycine zwitterion] (inside): CHEBI:57305; formula C2H5NO2, charge 0; SMILES [NH3+]CC(=O)[O-]
Reaction SMILES (left to right): C[C@H]([NH3+])C(=O)[O-].[NH3+]CC(=O)[O-]>>C[C@H]([NH3+])C(=O)[O-].[NH3+]CC(=O)[O-]
Status: approved, transport across a membrane, chemically balanced.

Enzymes curated in Swiss-Prot (3 proteins, 3 organisms):
- Mus musculus (Mouse): Slc7a10, Asc-type amino acid transporter 1 (P63115; experimental; PMID:10734121)
- Homo sapiens (Human): SLC7A10, Asc-type amino acid transporter 1 (Q9NS82; by similarity)
- Rattus norvegicus (Rat): Slc7a10, Asc-type amino acid transporter 1 (P63116; by similarity)

Literature: PMID:10734121
